Latia luciferin
KEGG compound C02293

Properties
* Formula: C15H24O2
* Exact mass: 236.1776
* Mol weight: 236.35

Reactions
* Latia luciferin + Reduced acceptor + 2 Oxygen <=> Oxidized Latia luciferin + hn + Formate + Acceptor + CO2 + H2O (R03907, EC 1.14.99.21)

Classification
* Lipids > PR  Prenol lipids > PR01 Isoprenoids > PR0103 C15 isoprenoids (sesquiterpenes) > PR010305 Cyclofarnesane sesquiterpenoids

Cross-references
* CAS: 21730-91-6
* PubChem: 5349
* ChEBI: 17269
* LIPIDMAPS: LMPR0103050003
* NIKKAJI: J15.890I
